ROS have different origins
Role of oxidatively induced DNA lesions in human pathogenesis. Olga A. Sedelnikova, et al. Mutat Res. ;704(1-3):152-159. PMC3074954, F1

ROS have different origins. ROS can arise following exposure to ionizing radiation or light (IR, UV), drugs and other chemicals such as metals. Enzymes, oxygen metabolism and apoptosis also account for ROS production. Finally, the inflammatory responses involving the immune system and bystander signaling also utilize ROS. When ROS enter the nuclear cell compartment, they interact with DNA creating lesions ranging from base or sugar modifications to abasic sites (represented by red stars) and SSBs. ROS-induced DNA lesions can appear in an isolated or clustered form and they are primarily repaired by two BER subpathways: the short-patch and the long-patch pathways. The short-patch or single-nucleotide pathway is initiated by a DNA glycosylase (hOGG1 or hNTH1) that cleaves and removes the altered base, giving an abasic site. This abasic site is then processed by an endonuclease (APE1) allowing DNA polymerase β to process the next step, catalyzing the elimination of the 5′-sugar phosphate residue and filling the gap with a nucleotide. Finally, the nick is sealed by the ligase III/XRCC1 complex. To simplify, only the branch of the short-pathway utilizing a monofunctional glycosylase is represented. SSBs can be repaired by the long-patch pathway (replacing approximately 2–12 nucleotides). This subpathway is dependant on PCNA and FEN1. It contains many of the same factors as the short-patch pathway but in contrast to the short-patch subpathway, DNA synthesis is thought to be mediated by several DNA polymerases including polymerases β, δ and ε. nt: nucleotide.

Automatic matches of the figure's words to Homo sapiens gene names (unchecked): SSB, LIG3, XRCC1, PNKP, PARP1, APTX, POLB, PCNA, FEN1
